Organism: Clostridium acetobutylicum ATCC 824
Source: RegPrecise 3
Regulator type: RNA regulatory element
Size: 2 genes in 1 operons
Method: comparative genomics reconstruction; positions are relative to the first gene's start codon

Regulated operons:
- pheS-pheT. Element: AATAAAAACATTGAA... at -270 (score 116.2). Genes: pheS (CAC2357): Phenylalanyl-tRNA synthetase alpha chain (EC 6.1.1.20); pheT (CAC2356): Phenylalanyl-tRNA synthetase beta chain (EC 6.1.1.20).

Regulon: T-box(Phe) regulon
Biological process: Amino acid metabolism
Effector: Phe-tRNA
Regulator family: RF00230
Regulog: T-box(Phe) - Clostridiaceae
